Regulon: XylR regulon
Organism: Pediococcus pentosaceus ATCC 25745
Source: RegPrecise 3
Regulator type: Transcription factor
Regulation mode: repressor
Size: 5 genes in 2 operons
Method: comparative genomics reconstruction; positions are relative to the first gene's start codon
Biological process: Xylose utilization
Effector: Xylose
Regulator family: ROK
Regulator locus tag: PEPE_0186
Regulog: XylR - Lactobacillaceae

Regulated operons:
- xynT-xylR-xylA-xylB. Site: GTTTGTAAATAGAACTAACAAAC at -66 (score 5.1). Genes: xynT (PEPE_0185): Xyloside transporter XynT; xylR (PEPE_0186): Xylose repressor XylR, ROK family; xylA (PEPE_0187): Xylose isomerase (EC 5.3.1.5); xylB (PEPE_0188): Xylulose kinase (EC 2.7.1.17).
- xylS. Site: GTTTGTTAGTTCTATTTACAAAC at -182 (score 5.1). Genes: xylS (PEPE_0184): Alpha-xylosidase (EC 3.2.1.-).
